MARK1
Rattus norvegicus, iPTMnet

Note: the organism is that of the substrates

Substrates (phosphorylation sites) (3):
- Dcx (doublecortin): S115 (UniProt); S47 (UniProt); PMID 14741102
- Map2 (microtubule-associated protein 2): S1682 (UniProt); PMID 9108484
- Map4 (microtubule-associated protein 4): S915 (UniProt); PMID 22673903
